transforming growth factor beta receptor 1
Class: catalytic receptor
Family: Type I receptor serine/threonine kinases
Genes: human TGFBR1; mouse Tgfbr1; rat Tgfbr1

Ligands:
Approved drug: zilurgisertib (inhibitor, inhibition; pIC50 5.2; human)
H. polygyrus TGF-β mimic (agonist; pKd 6.5; human; PMID 29170498)
BIX02189 (inhibitor, inhibition; pIC50 6.2; human; PMID 18834865)
BMS-986260 (inhibitor, inhibition; pIC50 8.8; human; PMID 32071685)
GFH018 (inhibitor, inhibition; pIC50 7.4; human; PMID 40505138)
LDN-214117 (inhibitor, inhibition; pIC50 5.5; human; PMID 25101911)
LY2109761 (inhibitor, inhibition; pKi 7.4; human; PMID 18413796)
SB-431542 (inhibitor, inhibition; pIC50 7.0; human; PMID 11855979)
SD-208 (inhibitor, inhibition; pIC50 7.3; human; PMID 17289388)
TGF-beta RI inhibitor III (inhibitor, inhibition; pIC50 7.3; human; PMID 21696866)
TGF-beta RI kinase inhibitor (inhibitor, inhibition; pIC50 7.6; human; PMID 19035792)
compound 13d [PMID: 23639540] (inhibitor, inhibition; pIC50 6.8; human; PMID 23639540)
compound 13r [PMID: 23639540] (inhibitor, inhibition, non-selective; pIC50 7.1; human; PMID 23639540)
compound 15b [PMID: 16539403] (inhibitor, inhibition; pIC50 7.1; human; PMID 16539403)
finbosertib (inhibitor, inhibition; pIC50 12.0; human)
galunisertib (inhibitor, inhibition; pIC50 6.8; human; PMID 29467918)
galunisertib (inhibitor, inhibition; pIC50 7.2; human)
ontunisertib (inhibitor, inhibition; pIC50 7.0; human)
ontunisertib (inhibitor, inhibition; pIC50 6.3-7.0; human)
tosposertib (inhibitor, inhibition; pIC50 7.9; human)
vactosertib (inhibitor, inhibition, selective; pIC50 8.0; human; PMID 24786585)